Pathway figure: Aerobic Exercise and PI3K Inhibitor Ameliorate Obesity Cardiomyopathy by Alleviating Pyroptosis in Middle-Aged Mice
Paper: Aerobic Exercise and PI3K Inhibitor Ameliorate Obesity Cardiomyopathy by Alleviating Pyroptosis in Middle-Aged Mice. Bojun Yang, et al. Int J Mol Sci. 2025 May;26(10). PMC12112324, F8
Candidate Homo sapiens genes, from OCR of the figure and alias matching: NLRP3, IL6, TNF, PIK3CA, PIK3CB, PIK3CD, PIK3CG, PIK3R3, PIK3R4, PIK3R5, PIK3R6, PIK3R1, PIK3R2, AKT1, AKT2, AKT3, NFKB1

Caption: Aerobic exercise inhibits the activation of NLRP3 inflammasome by suppressing the PI3K/AKT signaling pathway, thereby alleviating the pyroptosis and inflammatory response of cardiomyocytes in mice with OCM
